Organism: Saccharomyces cerevisiae S288C
EC: 2.4.2.10
Copies in the complex: 2

Reactions catalysed:
Orotic acid + Phosphoribosyl pyrophosphate => Pyrophosphate + Orotidylic acid

Function:
Catalyzes the transfer of a ribosyl phosphate group from 5-phosphoribose 1-diphosphate to orotate, leading to the formation of orotidine monophosphate (OMP).

Enzyme or complex: orotate phosphoribosyltransferase (Orotate phosphoribosyltransferase 2, URA10, UniProt P30402)